MNXR97366: Dihydroxyacetone phosphate transport mitochondrial

Reaction: dihydroxyacetone phosphate (MNXM77) [side 1] = dihydroxyacetone phosphate (MNXM77) [side 2]
Mass and charge balanced. Transport between compartments.

The same reaction in each source database:
- BiGG DHAPtm (Dihydroxyacetone phosphate transport mitochondrial): Dihydroxyacetone phosphate [cytosol] = Dihydroxyacetone phosphate [mitochondrion]
- BiGG DHAPtr (Transport of Dihydroxyacetone Phosphate): Dihydroxyacetone phosphate [cytosol] = Dihydroxyacetone phosphate [extracellular]
- BiGG EX_dhap_e (Exchange of glycerone phosphate(2-)): Dihydroxyacetone phosphate [model boundary] = Dihydroxyacetone phosphate [extracellular]
- BiGG r1428 (Free diffusion): Dihydroxyacetone phosphate [peroxisome] = Dihydroxyacetone phosphate [cytosol]
- ModelSEED rxn09771 (Transport of glycerone phosphate, mitochondrial; Transport of glycerone phosphate; U151; dihydroxyacetone phosphate transport): Glycerone-phosphate [outside] = Glycerone-phosphate [inside]
- ModelSEED rxn31168 (R_TCP8; Transport of glycerone phosphate; dihydroxyacetone phosphate transport): Glycerone-phosphate [inside] = Glycerone-phosphate [outside]
- VMH DHAPtc: Dihydroxyacetone phosphate [mitochondrion] => Dihydroxyacetone phosphate [cytosol]
- VMH DHAPtr: Dihydroxyacetone phosphate [extracellular] => Dihydroxyacetone phosphate [cytosol]
- VMH r1428: Dihydroxyacetone phosphate [cytosol] => Dihydroxyacetone phosphate [peroxisome]
